A KEGG ortholog group

Name of this ortholog: putative zinc protease AlbF
KEGG ortholog K27617
Symbol: albF

Genes in model organisms:
  Bacillus subtilis subsp. subtilis 168: albF
